Transcription factor: ZSCAN10 (zinc finger and SCAN domain containing 10)
Organism: Homo sapiens
Source: CollecTRI
Content: signed transcription factor to target gene interactions collected from curated and text-mined resources

Activated targets (3):
- NANOG (Nanog homeobox): GEREDB, NTNU curated; PMID 17628018
- POU5F1 (POU class 5 homeobox 1): ExTRI, NTNU curated; PMID 17628018, 19740739
- ZSCAN10 (zinc finger and SCAN domain containing 10): NTNU curated (sign from the factor's usual mode); PMID 17628018
